Glp1r: innate immunity interactions
Curated in InnateDB. Organism: Mus musculus.

- GPRASP1 physically associates with Glp1r (physical association). pull down, PMID 15452121